Pathway: GMP biosynthesis
Organism: Anaplasma marginale (strain St. Maries)

Class: Purine metabolism

Sub-pathway: GMP from XMP (L-Gln route)
Step 1 of 1: GMP synthase [glutamine-hydrolyzing], gene guaA (AM1188), UniProt Q5P9L5, EC 6.3.5.2
  XMP + L-glutamine + ATP + H2O = GMP + L-glutamate + AMP + diphosphate + 2 H(+) [RHEA:11680]
  Function: Catalyzes the synthesis of GMP from XMP.
  Evidence for the pathway: by sequence model
